Caption: Development of thrombotic microangiopathy with loss of normal complement regulatory factor function. Loss of alternative complement pathway regulation caused by loss of function of factors H and I, membrane co-factor protein or thrombomodulin results in complement activation directed against endothelial cells. a Mutated complement factor H cannot bind to cell surface C3b to stop alternative complement pathway attack. b Mutated complement factor I cannot cleave C3b. c Mutated membrane co-factor protein cannot work with factor I to degrade C3b. d Mutated thrombomodulin cannot bind C3b and accelerate factor I-medicated inactivation of C3b. It cannot activate thrombin activatable fibrinolysis inhibitor (TAFI), which inactivates anaphylatoxins C3a and C5a. It also cannot bind thrombin. With the loss of these regulatory functions of each of these factors C3b is not inactivated and progression of the complement cascade ensues. C3b then binds with Bb and then further C3b bind to this complex, which forms C5 convertase. This cleaves C5 to C5b and the resulting cascade results in formation of the membrane attack complex (MAC). C3a and C5a act as anaphylatoxins, which attract neutrophils to the cells under complement attack. Activating mutations of factor B and C3b also result in progression of the complement pathway. The result of any of these mutations is endothelial cell damage, causing exposure of the subendothelial matrix. This results in a prothrombotic state with fibrin deposition and release of von Willebrand factor, which attracts platelets to the site. Platelets will aggregate. The result is a full complement attack and thrombus formation. Partial or complete vessel occlusion will result. This will produce platelet consumption and red cell damage and TMA is the result
Paper: Advances in our understanding of the pathogenesis of glomerular thrombotic microangiopathy. Lindsay Keir, et al. Pediatr Nephrol. 2011 Apr;26(4):523-533. PMC3043262, Fig. 5
Pathway figure: Development of thrombotic microangiopathy with loss of normal complement regulatory factor function
